Possible Homo sapiens genes, matched automatically to the figure's text: HLA-A, HLA-C, RHOA, CDS1, ACD, TRH

Caption: Cellular responses after six hours exposure to L. plantarum. After continuous injection of L. plantarum WCFS1 for six hours into the proximal duodenum, proteins involved in fatty acid metabolism, cell motility and immune responses were modulated. Genes encoding proteins involved in fatty acid metabolism are in the upper left area of the image, those involved in cell motility (may include genes expressed in immune cells) are in the central area, and genes involved in innate and adaptive immune response are in the upper right area. Note the modulated ERK/MAPK/MKP-1 signalling pathway that extends into the nucleus.
Paper: Identification of the transcriptional response of human intestinal mucosa to Lactobacillus plantarum WCFS1 in vivo. Freddy J Troost, et al. BMC Genomics. 2008;9:374-374. PMC2519092, F2
Pathway figure: Cellular responses after six hours exposure to L
